A compound

Properties
Formula: C12H24N2O10(C6H11NO3)n

Reactions
D-Glucosamine + this compound <=> this compound + H2O (R01966, EC 3.2.1.165)
Chitosan + H2O <=> this compound + Chitosan (R02833, EC 3.2.1.132)

Pathways
Amino sugar and nucleotide sugar metabolism (map00520)
Metabolic pathways (map01100)

This compound is D-Glucosaminide.
KEGG compound C06023
Also called: Chitosan oligosaccharide

Comment
Same as: G10536

Cross-references
PubChem: 8295
